Enzyme class EC 1.18.96.-: Oxidoreductases > Acting on iron-sulfur proteins as donors > With other, known, acceptors

Members:

- EC 1.18.96.1: Transferred entry: 1.15.1.2 (superoxide reductase)
